Splicing-associated factors complex

Organism: Homo sapiens

Subunits:
Protein DEK (DEK, UniProt P35659). Involved in chromatin organization.
RNA-binding protein 8A (RBM8A, UniProt Q9Y5S9). Core component of the splicing-dependent multiprotein exon junction complex (EJC) deposited at splice junctions on mRNAs. The EJC is a dynamic structure consisting of core proteins and several peripheral nuclear and cytoplasmic associated factors that join the complex only transiently either during EJC assembly or during subsequent mRNA metabolism. The EJC marks the position of the exon-exon junction in the mature mRNA for the gene expression machinery and the core components remain bound to spliced mRNAs throughout all stages of mRNA metabolism thereby influencing downstream processes including nuclear mRNA export, subcellular mRNA localization, translation efficiency and nonsense-mediated mRNA decay (NMD). The MAGOH-RBM8A heterodimer inhibits the ATPase activity of EIF4A3, thereby trapping the ATP-bound EJC core onto spliced mRNA in a stable conformation. The MAGOH-RBM8A heterodimer interacts with the EJC key regulator WIBG/PYM leading to EJC disassembly in the cytoplasm and translation enhancement of EJC-bearing spliced mRNAs by recruiting them to the ribosomal 48S preinitiation complex. Its removal from cytoplasmic mRNAs requires translation initiation from EJC-bearing spliced mRNAs. Associates preferentially with mRNAs produced by splicing. Does not interact with pre-mRNAs, introns, or mRNAs produced from intronless cDNAs. Associates with both nuclear mRNAs and newly exported cytoplasmic mRNAs. The MAGOH-RBM8A heterodimer is a component of the nonsense mediated decay (NMD) pathway. Involved in the splicing modulation of BCL2L1/Bcl-X (and probably other apoptotic genes); specifically inhibits formation of proapoptotic isoforms such as Bcl-X(S); the function is different from the established EJC assembly.
RNA-binding protein with serine-rich domain 1 (RNPS1, UniProt Q15287). Part of pre- and post-splicing multiprotein mRNP complexes. Auxiliary component of the splicing-dependent multiprotein exon junction complex (EJC) deposited at splice junction on mRNAs. The EJC is a dynamic structure consisting of core proteins and several peripheral nuclear and cytoplasmic associated factors that join the complex only transiently either during EJC assembly or during subsequent mRNA metabolism. Component of the ASAP and PSAP complexes which bind RNA in a sequence-independent manner and are proposed to be recruited to the EJC prior to or during the splicing process and to regulate specific excision of introns in specific transcription subsets. The ASAP complex can inhibit RNA processing during in vitro splicing reactions. The ASAP complex promotes apoptosis and is disassembled after induction of apoptosis. Enhances the formation of the ATP-dependent A complex of the spliceosome. Involved in both constitutive splicing and, in association with SRP54 and TRA2B/SFRS10, in distinctive modulation of alternative splicing in a substrate-dependent manner. Involved in the splicing modulation of BCL2L1/Bcl-X (and probably other apoptotic genes); specifically inhibits formation of proapoptotic isoforms such as Bcl-X(S); the activity is different from the established EJC assembly and function. Participates in mRNA 3'-end cleavage. Involved in UPF2-dependent nonsense-mediated decay (NMD) of mRNAs containing premature stop codons. Also mediates increase of mRNA abundance and translational efficiency. Binds spliced mRNA 20-25 nt upstream of exon-exon junctions.
Serine/arginine repetitive matrix protein 1 (SRRM1, UniProt Q8IYB3). Part of pre- and post-splicing multiprotein mRNP complexes. Involved in numerous pre-mRNA processing events. Promotes constitutive and exonic splicing enhancer (ESE)-dependent splicing activation by bridging together sequence-specific (SR family proteins, SFRS4, SFRS5 and TRA2B/SFRS10) and basal snRNP (SNRP70 and SNRPA1) factors of the spliceosome. Stimulates mRNA 3'-end cleavage independently of the formation of an exon junction complex. Binds both pre-mRNA and spliced mRNA 20-25 nt upstream of exon-exon junctions. Binds RNA and DNA with low sequence specificity and has similar preference for either double- or single-stranded nucleic acid substrates.
THO complex subunit 4 (ALYREF, UniProt Q86V81). Export adapter involved in nuclear export of spliced and unspliced mRNA. Binds mRNA which is thought to be transferred to the NXF1-NXT1 heterodimer for export (TAP/NFX1 pathway). Component of the TREX complex which is thought to couple mRNA transcription, processing and nuclear export, and specifically associates with spliced mRNA and not with unspliced pre-mRNA. TREX is recruited to spliced mRNAs by a transcription-independent mechanism, binds to mRNA upstream of the exon-junction complex (EJC) and is recruited in a splicing- and cap-dependent manner to a region near the 5' end of the mRNA where it functions in mRNA export to the cytoplasm. TREX recruitment occurs via an interaction between ALYREF/THOC4 and the cap-binding protein NCBP1. The TREX complex is essential for the export of Kaposi's sarcoma-associated herpesvirus (KSHV) intronless mRNAs and infectious virus production; ALYREF/THOC4 mediates the recruitment of the TREX complex to the intronless viral mRNA. Required for TREX complex assembly and for linking DDX39B to the cap-binding complex (CBC). In conjunction with THOC5 functions in NXF1-NXT1 mediated nuclear export of HSP70 mRNA; both proteins enhance the RNA binding activity of NXF1 and are required for NXF1 localization to the nuclear rim. Involved in the nuclear export of intronless mRNA; proposed to be recruited to intronless mRNA by ATP-bound DDX39B. Involved in transcription elongation and genome stability.